CCZ1
Saccharomyces cerevisiae S288C, Gene Ontology annotations (SGD)

Regulator gene: S000000335, Ccz1p

Targets (2):
- YPT7 (S000004460), Rab family GTPase YPT7: target of guanyl-nucleotide exchange factor activity, direct assay, PMID 20797862; target of guanyl-nucleotide exchange factor activity, direct assay, PMID 24413168
- YPT7 (P32939), Rab family GTPase YPT7: target of guanyl-nucleotide exchange factor activity, direct assay, PMID 37463208
